Ortholog: cathepsin B
KEGG ortholog K01363
Symbol: CTSB
EC: 3.4.22.1

Pathways
  Autophagy - animal (map04140)
  Lysosome (map04142)
  Phagosome (map04145)
  Apoptosis (map04210)
  Antigen processing and presentation (map04612)
  NOD-like receptor signaling pathway (map04621)
  Renin secretion (map04924)

Diseases
  Tropical calcific pancreatitis (H00932)
  Keratolytic winter erythema (H02920)

Functional classification
  KEGG Orthology (KO) > Brite Hierarchies > Protein families: metabolism > Peptidases and inhibitors
  KEGG Orthology (KO) > Brite Hierarchies > Protein families: genetic information processing > Chaperones and folding catalysts
  KEGG Orthology (KO) > Brite Hierarchies > Protein families: signaling and cellular processes > Exosome
  KEGG Orthology (KO) > Brite Hierarchies > Protein families: signaling and cellular processes > Glycosaminoglycan binding proteins
  Enzymes > 3. Hydrolases > 3.4  Acting on peptide bonds (peptidases) > 3.4.22  Cysteine endopeptidases > 3.4.22.1  cathepsin B
  Peptidases and inhibitors > Cysteine peptidases > Family C1: papain family
  Chaperones and folding catalysts > Intramolecular chaperones > Papain family
  Exosome > Exosomal proteins > Exosomal proteins of microglial cells
  Glycosaminoglycan binding proteins > Heparan sulfate / Heparin > Others

Genes in model organisms
  Homo sapiens (human): CTSB
  Mus musculus (house mouse): Ctsb
  Drosophila melanogaster (fruit fly): CtsB
  Caenorhabditis elegans (nematode): cpr-6, cpr-1, F32H5.1, cpr-2, cpr-4, cpr-9, cpr-3, cpr-8, W07B8.4, cpr-5
  Arabidopsis thaliana (thale cress): AT1G02300, AT1G02305, AT4G01610
  Rattus norvegicus (rat): Ctsb
  Danio rerio (zebrafish): ctsba, ctsbb
  Oryza sativa japonica (Japanese rice): 9267789

References
  Cao L et al. Human gastric adenocarcinoma cathepsin B: isolation and sequencing of full-length cDNAs and polymorphisms of the gene. Gene 139:163-9 (1994) PMID:8112600
  Aggarwal N and Sloane BF. Cathepsin B: multiple roles in cancer. Proteomics Clin Appl 8:427-37 (2014) doi:10.1002/prca.201300105
